Target: ATP2C1
Organism: Homo sapiens
Identifier: P98194
Protein name: Calcium-transporting ATPase type 2C member 1

Regulation collected from pathway and interaction resources:
1. SP1 (Transcription factor Sp1) activates ATP2C1 [SPIKE; PMID 15955096]
2. E2F4 (Transcription factor E2F4) regulates transcription of ATP2C1 [HTRIdb; PMID 17531812]
3. SP1 (Transcription factor Sp1) induces transcription of ATP2C1 [ExTRI, NTNU.Curated, SIGNOR, TRRUST, DoRothEA confidence D; PMID 15955096]
4. YY1 (Transcriptional repressor protein YY1) induces transcription of ATP2C1 [ExTRI, NTNU.Curated, SIGNOR, TRRUST, DoRothEA confidence D; PMID 15955096]

Intercellular roles and location: intracellular, receptor, transmembrane